IL17F (Homo sapiens): relations recorded in Comparative Toxicogenomics Database
Gene-to-gene relations here were derived automatically, often by joining two papers through a shared chemical. They need not mean that one gene acts on the other.

IL17F has its expression controlled by IL1B; IL23A [PMID 19273625]; RORC.
IL17F is affected by CGP 52608 [PMID 28238834]; Resveratrol [PMID 23557933]; Tryptanthrine [PMID 32173427]; benzo[a]pyrene [PMID 27901495]; butanal [PMID 26079696]; digoxigenin [PMID 29981919]; dihydroouabain [PMID 29981919]; fragrance [PMID 24768652]; nickel atom [PMID 24768652]; pentachlorophenol [PMID 35550411]; prostaglandin E2 [PMID 19273625]; simvastatin [PMID 21856936]; strophanthidin [PMID 29981919].
IL17F is in a complex with RORA.